ZNF638: innate immunity interactions
Curated in InnateDB. Organism: Homo sapiens.

- BMI1 interacts with ZNF638 (physical association). coimmunoprecipitation, epithelial cell, prostate gland, PMID 24457600; affinity chromatography technology, PMID 24457600
- EED interacts with ZNF638 (physical association). anti bait coimmunoprecipitation, epithelial cell, prostate gland, PMID 24457600; affinity chromatography technology, PMID 24457600
- EZH2 interacts with ZNF638 (physical association). anti bait coimmunoprecipitation, epithelial cell, prostate gland, PMID 24457600; affinity chromatography technology, PMID 24457600